c9 (ZFIN:ZDB-GENE-050522-442)
GO-CAM causal activity model. Organism: Danio rerio.

Annotated activities:
- c9 acts causally upstream of or within cellular response to estrogen stimulus [direct assay: PMID 18618001]